EC 2.3.1.17: aspartate N-acetyltransferase (BRENDA)
Reaction: acetyl-CoA + L-aspartate = CoA + N-acetyl-L-aspartate
Class: Transferases > Acyltransferases > Transferring groups other than aminoacyl groups
Synonyms: acetyltransferase, aspartate, ANAT, aspartate acetyltransferase, aspartate N-acetyltransferase, aspartic acetylase, L-aspartate N-acetyltransferase, NAT, NAT8L
BRENDA pathways: arginine metabolism
KEGG pathways: Alanine, aspartate and glutamate metabolism; Biosynthesis of secondary metabolites
MetaCyc pathways: L-arginine biosynthesis II (acetyl cycle); L-arginine biosynthesis III (via N-acetyl-L-citrulline); L-ornithine biosynthesis I

Protein:
- Rattus norvegicus, Felis catus, Danio rerio, Mus musculus [Goldstein 1959, Knizley 1967, Lu 2004, Wiame 2010]
- male Sprague-Dawley rat; Rattus norvegicus [Truckenmiller 1985]
- male sprague-dawley rats; Rattus norvegicus [Madhavarao 2003]
- normal patients and patients with Canavan disease; Homo sapiens [Moreno 2001]
- Aspnat (Q3UGX3); Mus musculus [Ariyannur 2010, Huber 2019]
- ASPNAT (Q8N9F0); Homo sapiens [Wiame 2010, Tahay 2012, Ariyannur 2010, Wang 2016, Thangavelu 2017, Mutthamsetty 2020, Zand 2016]

Natural substrates and products:
- acetyl-CoA + L-aspartate -> CoA + N-acetyl-L-aspartate; Homo sapiens [Wang 2016]
- acetyl-CoA + L-aspartate -> CoA + N-acetyl-L-aspartic acid; Rattus norvegicus, Felis catus, Homo sapiens [Goldstein 1959, Knizley 1967, Truckenmiller 1985, Moreno 2001, Lu 2004]
- acetyl-CoA + L-aspartate -> CoA + N-acetyl-L-aspartic acid (decreases in enzyme activity occur in a number of neurological disorders, possible role in neuronal mitochondrial energy metabolism); Rattus norvegicus [Madhavarao 2003]

Substrates and products:
- highly specific for L-aspartate with 3% or less active for L-glutamate, L-asparagine, L-glutamine, or aspartate-glutamate dipeptide; Rattus norvegicus [Madhavarao 2003]
- reduced CoA with acetyl-AMP can substitute for acetyl-CoA, about 50% of activity with acetyl-CoA; Rattus norvegicus [Goldstein 1959]
- acetyl-CoA + 2,3-diaminosuccinate -> CoA + ?; Homo sapiens [Wang 2016]
- acetyl-CoA + 3-methyl-L-aspartate -> CoA + N-acetyl-3-methyl-L-aspartate; Homo sapiens [Wang 2016]
- acetyl-CoA + glutamate -> CoA + N-acetylglutamate ([14C]glutamate is acetylated with an approximately 50-fold lower affinity and a similar Vmax compared with aspartate); Mus musculus [Wiame 2010]
- acetyl-CoA + L-aspartate -> CoA + N-acetyl-L-aspartic acid; Rattus norvegicus, Mus musculus, Homo sapiens [Madhavarao 2003, Wiame 2010, Tahay 2012, Ariyannur 2010]
- acetyl-CoA + L-aspartate -> CoA + N-acetyl-L-aspartic acid (highly specific); Rattus norvegicus, Felis catus [Goldstein 1959, Knizley 1967]
- acetyl-CoA + L-glutamate -> CoA + N-acetyl-L-glutamate (reaction of EC 2.3.1.1); Homo sapiens [Wang 2016]
- acetyl-CoA + L-glutamate -> CoA + N-acetyl-L-glutamic acid (less than 1% of the activity with L-aspartate); Homo sapiens, Mus musculus [Ariyannur 2010]
- acetyl-CoA + L-glutamate -> CoA + N-acetyl-L-glutamic acid (only 10% activity compared to L-aspartate); Rattus norvegicus [Truckenmiller 1985]

Metals and ions:
- KBr (stimulates); Rattus norvegicus [Goldstein 1959]
- KCl (2fold enzyme activity at 0.05 - 0.1 M); Rattus norvegicus [Goldstein 1959]
- KClO3 (stimulates); Rattus norvegicus [Goldstein 1959]
- KCNS (stimulates); Rattus norvegicus [Goldstein 1959]
- KI (stimulates); Rattus norvegicus [Goldstein 1959]
- KNO3 (stimulates); Rattus norvegicus [Goldstein 1959]
- LiCl (stimulates); Rattus norvegicus [Goldstein 1959]
- NaCl (stimulates); Rattus norvegicus [Goldstein 1959]
- NaNO2 (stimulates); Rattus norvegicus [Goldstein 1959]
- NH4Cl (stimulates); Rattus norvegicus [Goldstein 1959]

Activators (+):
- Methamphetamine (maximum increase in activity in SH-SY5Y cells is found at 1 microM methamphetamine at 24 h, increase in activity is about 2fold); Homo sapiens [Ariyannur 2010]

Inhibitors (-):
- effect of different detergents on the enzyme activity: non-ionic detergents such as Triton X-100 are less disruptive to protein structures than ionic detergents such as SDS, detergents such as C12E8, Tween 20 and several maltosides caused minimal disruption of the enzyme, with greater than 50% residual activity after incubation with CMC levels of each of these detergents. In contrast, significant loss of activity is observed upon incubation with C8 detergents, cymal5, octylglucoside and some shorter chain polymaleic anhydride (pmal) detergents. Ionic detergent SDS and a zwitterionic detergent lauryldimethylamine-N-oxide cause nearly complete loss of catalytic activity; Homo sapiens [Wang 2016]
- (2S)-2-(3-phenylpropanamido)butanedioic acid; Homo sapiens [Thangavelu 2017]
- (2S)-2-(3-phenylpropanamido)pentanedioic acid; Homo sapiens [Thangavelu 2017]
- (2S)-2-[[(benzyloxy)carbonyl]amino]butanedioic acid; Homo sapiens [Thangavelu 2017]
- (2S)-2-[[(benzyloxy)carbonyl]amino]pentanedioic acid; Homo sapiens [Thangavelu 2017]
- 4-aminomethyl(N-carboethyl,N-4-carboxy-2,6-dichlorobenzyl)phthalate; Homo sapiens [Thangavelu 2017]
- Acyl-AMP derivatives (e.g. acetyl-AMP, butyryl-AMP, strong); Rattus norvegicus [Goldstein 1959]
- adenosine 3',5'-monophosphate (truncated bisubstrate analog); Homo sapiens [Mutthamsetty 2020]
- adenosine 5'-diphosphate (truncated bisubstrate analog); Homo sapiens [Mutthamsetty 2020]
- adenosine 5'-monophosphate (truncated bisubstrate analog); Homo sapiens [Mutthamsetty 2020]
- adenosine 5'-triphosphate (truncated bisubstrate analog); Homo sapiens [Mutthamsetty 2020]
- benzoyl-CoA (weak); Rattus norvegicus [Goldstein 1959]
- CHAPS (40% of activity at 12 mM, 10% of activity at 20 mM); Rattus norvegicus [Madhavarao 2003]
- cholamido propane sulfonate; Homo sapiens [Wang 2016]
- CoA (IC50: 0.42 mM); Rattus norvegicus [Madhavarao 2003]
- cyclohexylmaltoside (cymal5, high inhibition at CMC concentration); Homo sapiens [Wang 2016]
- decylmaltoside; Homo sapiens [Wang 2016]
- DMSO (20% inhibition at 40% v/v); Homo sapiens [Wang 2016]
- dodecyl octaglycol; Homo sapiens [Wang 2016]
- dodecylmaltoside; Homo sapiens [Wang 2016]
- fluoroacetyl-CoA (weak); Rattus norvegicus [Goldstein 1959]
- glutamate (Glutamate is a competitive inhibitor. No inhibition is observed with other amino acids, indicating that the enzyme is specific.); Mus musculus [Wiame 2010]
- lauryldimethylamine-N-oxide (complete inhibition at CMC concentration); Homo sapiens [Wang 2016]
- N-(2,6-dibromo-4-carboxybenzyl)-N-carboxyethyl-3,4-dicarboxybenzylamine; Homo sapiens [Thangavelu 2017]
- N-(2,6-dichloro-4-carboxybenzyl)-N-carboxyethyl-3,4-dicarboxybenzylamine; Homo sapiens [Thangavelu 2017]
- N-[((2-[(tert-butoxycarbonyl)amino]ethyl)sulfanyl)acetyl]-L-aspartic acid (truncated bisubstrate analog); Homo sapiens [Mutthamsetty 2020]
- N-acetyl-(dimethyl)aspartyl-conjugated CoA (coenzyme A coupled to methylated N-acetyl aspartate, bisubstrate inhibitor); Homo sapiens [Mutthamsetty 2020]
- N-acetyl-L-aspartate; Mus musculus [Wiame 2010]
- N-acetyl-L-aspartic acid (IC50: 0.85 mM); Rattus norvegicus [Madhavarao 2003]
- N-acetylaspartate (truncated bisubstrate analog); Homo sapiens [Mutthamsetty 2020]
- N-acetylaspartyl-conjugated CoA (coenzyme A coupled to N-acetyl aspartate, bisubstrate inhibitor); Homo sapiens [Mutthamsetty 2020]
- N-carbobenzyloxy-L-aspartic acid; Homo sapiens [Thangavelu 2017]
- N-carbobenzyloxy-L-glutamic acid; Homo sapiens [Thangavelu 2017]
- N-chloroacetylaspartate (truncated bisubstrate analog); Homo sapiens [Mutthamsetty 2020]
- n-decyl-N,N-dimethylamine-N-oxide (high inhibition at CMC concentration); Homo sapiens [Wang 2016]
- N-methyl-N-nonanoyl-beta-D-glucosylamine (Mega-9, high inhibition at CMC concentration); Homo sapiens [Wang 2016]
- n-nonyl-beta-D-glucopyranoside (high inhibition at CMC concentration); Homo sapiens [Wang 2016]
- N-propionyl-(dimethyl)aspartyl-conjugated CoA (coenzyme A coupled to N-propionyl aspartate, bisubstrate inhibitor); Homo sapiens [Mutthamsetty 2020]
- NaCl (above 150 mM); Rattus norvegicus [Madhavarao 2003]
- octyl pentaglycol (high inhibition at CMC concentration); Homo sapiens [Wang 2016]
- octyl tetraglycol (high inhibition at CMC concentration); Homo sapiens [Wang 2016]
- octylglucoside (high inhibition at CMC concentration); Homo sapiens [Wang 2016]
- polymaleic anhydride C10; Homo sapiens [Wang 2016]
- polymaleic anhydride C12; Homo sapiens [Wang 2016]
- polymaleic anhydride C16 (high inhibition at CMC concentration); Homo sapiens [Wang 2016]
- polymaleic anhydride C4 (high inhibition at CMC concentration); Homo sapiens [Wang 2016]
- polymaleic anhydride C6 (complete inhibition at CMC concentration); Homo sapiens [Wang 2016]
- polymaleic anhydride C8; Homo sapiens [Wang 2016]
- propionyl-CoA (weak); Rattus norvegicus [Goldstein 1959]
- SDS (complete inhibition at CMC concentration); Homo sapiens [Wang 2016]
- sodium 2-[(tert-butoxycarbonyl)amino]-3-[(2-([(1S)-1,2-dicarboxyethyl]amino)-2-oxoethyl)sulfanyl]propanoate (truncated bisubstrate analog); Homo sapiens [Mutthamsetty 2020]
- sodium 3-[(2-([(1S)-1,2-dicarboxyethyl]amino)-2-oxoethyl)sulfanyl]-2-([(trifluoromethoxy)carbonyl]amino)propanoate (truncated bisubstrate analog); Homo sapiens [Mutthamsetty 2020]
- sodium dodecanoyl sarcosine; Homo sapiens [Wang 2016]
- Triton X-100; Homo sapiens [Wang 2016]
- Tween 20; Homo sapiens [Wang 2016]

Ki:
- Ki values for various inhibitors; Rattus norvegicus [Goldstein 1959]
- 0.000048 mM for N-propionyl-(dimethyl)aspartyl-conjugated CoA (pH not specified in the publication, temperature not specified in the publication); Homo sapiens [Mutthamsetty 2020]
- 0.000275 mM for N-acetylaspartyl-conjugated CoA (pH not specified in the publication, temperature not specified in the publication); Homo sapiens [Mutthamsetty 2020]
- 0.0006 mM for 4-aminomethyl(N-carboethyl,N-4-carboxy-2,6-dichlorobenzyl)phthalate (pH 7.4, temperature not specified in the publication); Homo sapiens [Thangavelu 2017]
- 0.00061 mM for N-(2,6-dichloro-4-carboxybenzyl)-N-carboxyethyl-3,4-dicarboxybenzylamine (pH 7.4, temperature not specified in the publication); Homo sapiens [Thangavelu 2017]
- 0.00077 mM for N-(2,6-dibromo-4-carboxybenzyl)-N-carboxyethyl-3,4-dicarboxybenzylamine (pH 7.4, temperature not specified in the publication); Homo sapiens [Thangavelu 2017]
- 0.012 mM for (2S)-2-[[(benzyloxy)carbonyl]amino]pentanedioic acid (pH 7.4, temperature not specified in the publication); Homo sapiens [Thangavelu 2017]
- 0.012 mM for N-carbobenzyloxy-L-glutamic acid (pH 7.4, temperature not specified in the publication); Homo sapiens [Thangavelu 2017]
- 0.017 mM for (2S)-2-[[(benzyloxy)carbonyl]amino]butanedioic acid (pH 7.4, temperature not specified in the publication); Homo sapiens [Thangavelu 2017]
- 0.017 mM for N-carbobenzyloxy-L-aspartic acid (pH 7.4, temperature not specified in the publication); Homo sapiens [Thangavelu 2017]
- 0.018 mM for N-acetyl-(dimethyl)aspartyl-conjugated CoA (pH not specified in the publication, temperature not specified in the publication); Homo sapiens [Mutthamsetty 2020]
- 0.031 mM for (2S)-2-(3-phenylpropanamido)butanedioic acid (pH 7.4, temperature not specified in the publication); Homo sapiens [Thangavelu 2017]
- 0.038 mM for (2S)-2-(3-phenylpropanamido)pentanedioic acid (pH 7.4, temperature not specified in the publication); Homo sapiens [Thangavelu 2017]
- 0.2 mM for N-chloroacetylaspartate (pH not specified in the publication, temperature not specified in the publication); Homo sapiens [Mutthamsetty 2020]
- 0.56 mM for N-acetyl-L-aspartate; Mus musculus [Wiame 2010]
- 0.87 mM for sodium 2-[(tert-butoxycarbonyl)amino]-3-[(2-([(1S)-1,2-dicarboxyethyl]amino)-2-oxoethyl)sulfanyl]propanoate (pH not specified in the publication, temperature not specified in the publication); Homo sapiens [Mutthamsetty 2020]
- 0.96 mM for adenosine 5'-triphosphate (pH not specified in the publication, temperature not specified in the publication); Homo sapiens [Mutthamsetty 2020]
- 1.03 mM for sodium 3-[(2-([(1S)-1,2-dicarboxyethyl]amino)-2-oxoethyl)sulfanyl]-2-([(trifluoromethoxy)carbonyl]amino)propanoate (pH not specified in the publication, temperature not specified in the publication); Homo sapiens [Mutthamsetty 2020]
- 1.1 mM for adenosine 5'-diphosphate (pH not specified in the publication, temperature not specified in the publication); Homo sapiens [Mutthamsetty 2020]
- 1.6 mM for N-acetylaspartate (pH not specified in the publication, temperature not specified in the publication); Homo sapiens [Mutthamsetty 2020]
- 2.1 mM for N-[((2-[(tert-butoxycarbonyl)amino]ethyl)sulfanyl)acetyl]-L-aspartic acid (pH not specified in the publication, temperature not specified in the publication); Homo sapiens [Mutthamsetty 2020]
- 2.3 mM for adenosine 3',5'-monophosphate (pH not specified in the publication, temperature not specified in the publication); Homo sapiens [Mutthamsetty 2020]
- 4 mM for adenosine 5'-monophosphate (pH not specified in the publication, temperature not specified in the publication); Homo sapiens [Mutthamsetty 2020]
- 6.1 mM for glutamate; Mus musculus [Wiame 2010]

IC50:
- 0.42 mM for CoA (IC50: 0.42 mM); Rattus norvegicus [Madhavarao 2003]
- 0.85 mM for N-acetyl-L-aspartic acid (IC50: 0.85 mM); Rattus norvegicus [Madhavarao 2003]

KM:
- Km value for acetyl-CoA; Rattus norvegicus [Goldstein 1959]
- Michaelis-Menten kinetics; Homo sapiens [Wang 2016]
- 0.001 mM for acetyl-CoA (wild-type, pH 7.1, 30°C); Homo sapiens [Tahay 2012]
- 0.0031 mM for acetyl-CoA (pH 7.4, temperature not specified in the publication); Homo sapiens [Wang 2016]
- 0.009 mM for acetyl-CoA (in presence of 0.5 mM CHAPS); Mus musculus [Wiame 2010]
- 0.012 mM for acetyl-CoA (mutant P142A, pH 7.1, 30°C); Homo sapiens [Tahay 2012]
- 0.013 mM for acetyl-CoA (in presence of 1 mM CHAPS); Mus musculus [Wiame 2010]
- 0.017 mM for acetyl-CoA (mutant S132F/R133F, pH 7.1, 30°C); Homo sapiens [Tahay 2012]
- 0.019 mM for acetyl-CoA (mutant R133A, pH 7.1, 30°C); Homo sapiens [Tahay 2012]
- 0.058 mM for acetyl-CoA (pH 7.1, 37°C); Rattus norvegicus [Madhavarao 2003]
- 0.082 mM for acetyl-CoA (mutant R81A, pH 7.1, 30°C); Homo sapiens [Tahay 2012]
- 0.09 mM for L-aspartate; Mus musculus [Wiame 2010]
- 0.09 mM for L-aspartate (wild-type, pH 7.1, 30°C); Homo sapiens [Tahay 2012]
- 0.095 mM for L-aspartate (mutant P142A, pH 7.1, 30°C); Homo sapiens [Tahay 2012]
- 0.127 mM for acetyl-CoA (mutant E101A, pH 7.1, 30°C); Homo sapiens [Tahay 2012]
- 0.128 mM for L-aspartate (mutant S132F/R133F, pH 7.1, 30°C); Homo sapiens [Tahay 2012]
- 0.14 mM for acetyl-CoA (mutant R220K, pH 7.1, 30°C); Homo sapiens [Tahay 2012]
- 0.16 mM for L-aspartate (pH 7.4, temperature not specified in the publication); Homo sapiens [Wang 2016]
- 0.166-0.174 mM for L-aspartate (pH 7.0, 37°C, slightly varying Km depending on source organelle); Rattus norvegicus [Lu 2004]
- 0.2 mM for L-aspartate (mutant R81A, pH 7.1, 30°C); Homo sapiens [Tahay 2012]
- 0.36 mM for 3-methyl-L-aspartate (pH 7.4, temperature not specified in the publication); Homo sapiens [Wang 2016]
- 0.4 mM for acetyl-CoA (mutant R220A, pH 7.1, 30°C); Homo sapiens [Tahay 2012]
- 0.434 mM for L-aspartate (mutant E101A, pH 7.1, 30°C); Homo sapiens [Tahay 2012]
- 0.58 mM for L-aspartate (pH 7.1, 37°C); Rattus norvegicus [Madhavarao 2003]
- 0.8-1.06 mM for acetyl-CoA (pH 7.0, 37°C, slightly varying Km depending on source organelle); Rattus norvegicus [Lu 2004]
- 0.92 mM for 2,3-diaminosuccinate (pH 7.4, temperature not specified in the publication); Homo sapiens [Wang 2016]
- 1.61 mM for L-aspartate (mutant R220K, pH 7.1, 30°C); Homo sapiens [Tahay 2012]
- 3.37 mM for L-aspartate (mutant R220A, pH 7.1, 30°C); Homo sapiens [Tahay 2012]
- 5 mM for glutamate; Mus musculus [Wiame 2010]
- 8.6 mM for L-glutamate (pH 7.4, temperature not specified in the publication); Homo sapiens [Wang 2016]

kcat:
- 0.0018 s-1 for 3-methyl-L-aspartate (pH 7.4, temperature not specified in the publication); Homo sapiens [Wang 2016]
- 0.0071 s-1 for acetyl-CoA (pH 7.4, temperature not specified in the publication); Homo sapiens [Wang 2016]
- 0.0071 s-1 for L-aspartate (pH 7.4, temperature not specified in the publication); Homo sapiens [Wang 2016]
- 0.023 s-1 for L-glutamate (pH 7.4, temperature not specified in the publication); Homo sapiens [Wang 2016]
- 0.035 s-1 for 2,3-diaminosuccinate (pH 7.4, temperature not specified in the publication); Homo sapiens [Wang 2016]

Specific activity:
- 0.0000063 µmol/min/mg (brain); Rattus norvegicus [Truckenmiller 1985]
- 0.000011 µmol/min/mg (spinal cord); Rattus norvegicus [Truckenmiller 1985]
- 0.0015 µmol/min/mg (activity of cloned mouse NAT8L fusion protein with N-terminal His6 tag); Mus musculus [Wiame 2010]
- 0.0018 µmol/min/mg (activity of cloned mouse NAT8L fusion protein with C-terminal His6 tag); Mus musculus [Wiame 2010]
- 0.0025 µmol/min/mg (activity of cloned wild type mouse NAT8L protein); Mus musculus [Wiame 2010]
- 70 µmol/min/mg (recombinant enzyme, pH 7.4, temperature not specified in the publication); Homo sapiens [Wang 2016]

Function:
- malfunction (Canavan disease is a fatal, neurological disease that is caused by an interruption in the metabolism of a critical amino acid, N-acetyl-L-aspartic acid. Defects at multiple locations in the aspA gene that codes for aspartoacylase, EC 3.5.1.15, lead to mutant forms of this enzyme that are either not expressed or rapidly degraded, or have significantly impaired catalytic activity, resulting in N-acetyl-L-aspartic acid accumulation. A second gene knock-out in the Nat8l gene which codes for aspartate N-acetyltransferase, the enzyme that synthesizes N-acetyl-L-aspartic acid, reverses these adverse effects, leading to normal myelination and a decrease in Canavan disease symptoms); Homo sapiens [Wang 2016]
- physiological function (overexpression of Nat8L drains glucose-derived acetyl-CoA into the N-acetyl-L-aspartate pool at the expense of cellular lipids and certain amino acids. A combined activation of neutral and lysosomal (acid) lipolysis is responsible for the increased lipid degradation. Nat8l overexpression increases the number of autophagosomes and autolysosomes. Expression of Nat8l and aspartoacylase are nutritionally regulated and respond robustly to changes in glucose availability); Mus musculus [Huber 2019]

Localisation:
- not in mitochondria; Mus musculus [Wiame 2010]
- cytosol (enzyme is present in both cytoplasm and mitochondria); Homo sapiens [Ariyannur 2010]
- endoplasmic reticulum; Mus musculus [Wiame 2010]
- endoplasmic reticulum (exclusively associated with the endoplasmic reticulum. the membrane region comprises alpha-helices and the catalytic site is in the cytosol. The membrane region, i.e. region 4, is necessary and sufficient to target isoform NAT8L to the endoplasmic reticulum); Homo sapiens [Tahay 2012]
- membrane; Rattus norvegicus [Truckenmiller 1985]
- membrane (membrane-associated, the enzyme contains a membrane anchor region); Homo sapiens [Wang 2016]
- microsome (most likely endoplasmic reticulum); Rattus norvegicus [Lu 2004]
- mitochondrion; Rattus norvegicus [Lu 2004, Madhavarao 2003]
- mitochondrion (enzyme is present in both cytoplasm and mitochondria); Homo sapiens [Ariyannur 2010]
- soluble; Felis catus [Knizley 1967]

Source tissue:
- In PCR, no specific amplification was observed with liver, kidney, lung, skeletal muscle, testis and heart cDNA of mice.; Mus musculus [Wiame 2010]
- highest activity in the brainstem and the spinal cord, lowest activity in the retina, no activity in heart, kidney or liver of rat; Rattus norvegicus [Truckenmiller 1985]
- A-2780 cell; Homo sapiens [Zand 2016]
- A-375SM cell; Homo sapiens [Zand 2016]
- brain; Rattus norvegicus, Felis catus, Homo sapiens, Mus musculus [Goldstein 1959, Knizley 1967, Truckenmiller 1985, Moreno 2001, Madhavarao 2003, Wiame 2010, Wang 2016]
- brain (highest levels in brain and spinal cord); Rattus norvegicus [Lu 2004]
- brown adipose tissue; Mus musculus [Huber 2019]
- HEY-A8 cell; Homo sapiens [Zand 2016]
- M14 melanoma cell; Homo sapiens [Zand 2016]
- neuron; Rattus norvegicus [Madhavarao 2003]
- oligodendrocyte (cultured); Rattus norvegicus [Madhavarao 2003]
- SH-SY5Y cell; Homo sapiens [Ariyannur 2010]
- SKOV-3 cell; Homo sapiens [Zand 2016]
- spinal cord; Rattus norvegicus [Truckenmiller 1985]
- spleen; Mus musculus [Wiame 2010]
- thymus; Mus musculus [Wiame 2010]
- UACC-257 cell; Homo sapiens [Zand 2016]
- UACC-62 cell; Homo sapiens [Zand 2016]

Variants:
- transfection of truncated forms of isoform NAT8L into HEK-293T cells indicates that the 68 N-terminal residues, i.e. regions 1 and 2, have no importance for the catalytic activity and the subcellular localization of the enzyme. The membrane region, i.e. region 4, is necessary and sufficient to target isoform NAT8L to the endoplasmic reticulum; Homo sapiens [Tahay 2012]
- C128A (mutation in region 4, 94% of wild-type expression, 88% of wild-type activity); Homo sapiens [Tahay 2012]
- C139A (mutation in region 4, 70% of wild-type expression, 126% of wild-type activity); Homo sapiens [Tahay 2012]
- D168A (mutation in region 5, 46% of wild-type expression, no residual activity); Homo sapiens [Tahay 2012]
- D168E (mutation in region 5, 63% of wild-type expression, 7% of wild-type activity); Homo sapiens [Tahay 2012]
- E101A (mutation in region 3, 97% of wild-type expression, 42% of wild-type activity); Homo sapiens [Tahay 2012]
- E101D (mutation in region 3, 61% of wild-type expression, 99% of wild-type activity); Homo sapiens [Tahay 2012]
- P142A (mutation in region 4, 113% of wild-type expression, 116% of wild-type activity); Homo sapiens [Tahay 2012]
- R133A (mutation in region 4, 78% of wild-type expression, 64% of wild-type activity); Homo sapiens [Tahay 2012]
- R133K (mutation in region 4, 69% of wild-type expression, 89% of wild-type activity); Homo sapiens [Tahay 2012]
- R220A (mutation in region 5, 101% of wild-type expression, 14% of wild-type activity); Homo sapiens [Tahay 2012]
- R220K (mutation in region 5, 104% of wild-type expression, 25% of wild-type activity); Homo sapiens [Tahay 2012]
- R81A (mutation in region 3, 57% of wild-type expression, 37% of wild-type activity); Homo sapiens [Tahay 2012]
- R81K (mutation in region 3, 90% of wild-type expression, 82% of wild-type activity); Homo sapiens [Tahay 2012]
- S132F/R133F (mutation in region 4, 92% of wild-type expression, 41% of wild-type activity); Homo sapiens [Tahay 2012]

Subunits:
- x * 33000-35000, SDS-PAGE of recombinant His-tagged protein; Homo sapiens, Mus musculus [Ariyannur 2010]
- x * 56000-60000, recombinant MBP-His-tagged enzyme without membrane anchor, SDS-PAGE, x * 33900, recombinant His-tagged enzyme without membrane anchor, SDS-PAGE; Homo sapiens [Wang 2016]
- multimer (at least 10 bands on SDS-PAGE indicating a large enzyme complex); Rattus norvegicus [Madhavarao 2003]

Molecular weight:
- 33900 Da (x * 56000-60000, recombinant MBP-His-tagged enzyme without membrane anchor, SDS-PAGE, x * 33900, recombinant His-tagged enzyme without membrane anchor, SDS-PAGE); Homo sapiens [Wang 2016]
- 670000 Da (gel filtration); Rattus norvegicus [Madhavarao 2003]

pH optimum:
- 6-6.8; Rattus norvegicus [Goldstein 1959]
- 7; Rattus norvegicus [Lu 2004]
- 7.4 (assay at); Homo sapiens [Wang 2016]

pH range:
- 5-8; Rattus norvegicus [Lu 2004]
- 5.2-8 (about 13% of maximal activity at pH 5.2, about 50% of maximal activity at pH 8.0); Rattus norvegicus [Goldstein 1959]
- 6-9.5 (the enzymatic activity decreases at pH values below pH 7.5. A fit of the Vmax/Km data to a model which assumes that the protonation of a single group leads to loss of activity results in a pK value of 6.8 for a group that must be ionized for the enzyme to remain catalytically active. By contrast, the Vmax profile does not show substantial changes across the pH range); Homo sapiens [Wang 2016]

Temperature optimum:
- 37 °C (assay at); Rattus norvegicus, Felis catus [Goldstein 1959, Knizley 1967, Truckenmiller 1985]

Thermal stability:
- 100 °C (no enzyme activity after boiling); Rattus norvegicus [Goldstein 1959]

Storage:
- 0-5°C, 8-10 mg protein/ml, stable for weeks; Rattus norvegicus [Goldstein 1959]

Crystal structure:
- molecular modeling of the active site shows that only the amino acid aspartate, but not glutamate, can fit into the active site pocket; Homo sapiens, Mus musculus [Ariyannur 2010]
- purified recombinant His-tagged truncated enzyme, X-ray diffraction structure determination and analysis; Homo sapiens [Wang 2016]

Cloning:
- expression HEK-293 cell; Homo sapiens, Mus musculus [Ariyannur 2010]
- expression in HEK-293T cell; Homo sapiens [Tahay 2012]
- gene nat8l, sequence comparisons, subcloning of the genes for thioredoxin (TRX), glutathione S-transferase (GST) or maltose binding protein (MBP), followed by a linker region (21-68-amino acids) containing various cleavage site sequences, and then connected to the N-terminal of the nat8l gene, without the membrane anchor, recombinant functional and soluble expression of the dual affinity tagged enzyme as MBP-fusion protein in Escherichia coli strain BL21(DE3), method evaluation; Homo sapiens [Wang 2016]
- overexpressed both as native and as fusion protein with a His6 tag at the C- or the N-terminus in human embryonic kidney-293 cells expressing the large T-antigen of simian virus 40 (HEK-293T cells); Homo sapiens [Wiame 2010]
- overexpressed both as native and as fusion proteins with a His6 tag at the C- or the N-terminus in human embryonic kidney-293 cells expressing the large T-antigen of simian virus 40 (HEK-293T cells); furthermore expressed as fusion protein in rat embryonal cortical neurons and in Chinese-hamster ovary cells; Mus musculus [Wiame 2010]

Purification:
- partial; Rattus norvegicus, Felis catus [Goldstein 1959, Knizley 1967, Truckenmiller 1985, Madhavarao 2003]
- recombinant functional and soluble dual His- and MBP-tagged enzyme from Escherichia coli strain BL21(DE3) by nickel affinity chromatography and amylose affinity chromatography, MBP tag cleavage by 3C protease, method evaluation; Homo sapiens [Wang 2016]

Application:
- medicine (patients with high levels of tumoral N-acetyl-L-aspartate and its biosynthetic enzyme, aspartate N-acetyltransferase (NAT8L), have worse overall survival than patients with low levels of N-acetyl-L-aspartate and NAT8L. The overall survival duration of patients with higher-than-median N-acetyl-L-aspartate levels (3.6 years) is lower than that of patients with lower-than-median N-acetyl-L-aspartate levels (5.1 years). High NAT8L gene expression in other cancers (melanoma, renal cell, breast, colon, and uterine cancers) is associated with worse overall survival. NAT8L silencing reduces cancer cell viability and proliferation. In orthotopic mouse models (ovarian cancer and melanoma), NAT8L silencing reduces tumor growth statistically significantly); Homo sapiens [Zand 2016]

Names used:
- ANAT; Rattus norvegicus, Homo sapiens [Lu 2004, Wang 2016]
- aspartate N-acetyltransferase; Mus musculus, Danio rerio, Homo sapiens [Wiame 2010]
- NAT; Mus musculus, Danio rerio, Homo sapiens [Wiame 2010]
- NAT8L; Mus musculus, Homo sapiens [Wiame 2010, Tahay 2012, Ariyannur 2010, Huber 2019, Zand 2016]

References:
[Goldstein 1959] Goldstein, F.B. Biosynthesis of N-acetyl-L-aspartic acid (1959), J. Biol. Chem., 234, 2702-2706.
[Knizley 1967] Knizley, H.Jr. The enzymatic synthesis of N-acetyl-L-aspartic acid by a water-insoluble preparation of a cat brain acetone powder (1967), J. Biol. Chem., 242, 4619-4622.
[Truckenmiller 1985] Truckenmiller, M.E.; Namboodiri, M.A.A.; Brownstein, M.J.; Neale, J.H. N-Acetylation of L-aspartate in the nervous system: differential distribution of a specific enzyme (1985), J. Neurochem., 45, 1658-1662.
[Moreno 2001] Moreno, A.; Ross, B.D.; Bluml, S. Direct determination of the N-acetyl-L-aspartate synthesis rate in the human brain by (13)C MRS and [1-(13)C]glucose infusion (2001), J. Neurochem., 77, 347-350.
[Lu 2004] Lu, Z.H.; Chakraborty, G.; Ledeen, R.W.; Yahya, D.; Wu, G. N-Acetylaspartate synthase is bimodally expressed in microsomes and mitochondria of brain (2004), Brain Res. Mol. Brain Res., 122, 71-78.
[Madhavarao 2003] Madhavarao, C.N.; Chinopoulos, C.; Chandrasekaran, K.; Namboodiri, M.A. Characterization of the N-acetylaspartate biosynthetic enzyme from rat brain (2003), J. Neurochem., 86, 824-835.
[Wiame 2010] Wiame, E.; Tyteca, D.; Pierrot, N.; Collard, F.; Amyere, M.; Noel, G.; Desmedt, J.; Nassogne, M.C.; Vikkula, M.; Octave, J.N.; Vincent, M.F.; Courtoy, P.J.; Boltshauser, E.; van Schaftingen, E. Molecular identification of aspartate N-acetyltransferase and its mutation in hypoacetylaspartia (2010), Biochem. J., 425, 127-136.
[Tahay 2012] Tahay, G.; Wiame, E.; Tyteca, D.; Courtoy, P.J.; Van Schaftingen, E. Determinants of the enzymatic activity and the subcellular localization of aspartate N-acetyltransferase (2012), Biochem. J., 441, 105-112.
[Ariyannur 2010] Ariyannur, P.S.; Moffett, J.R.; Manickam, P.; Pattabiraman, N.; Arun, P.; Nitta, A.; Nabeshima, T.; Madhavarao, C.N.; Namboodiri, A.M. Methamphetamine-induced neuronal protein NAT8L is the NAA biosynthetic enzyme: implications for specialized acetyl coenzyme A metabolism in the CNS (2010), Brain Res., 1335, 1-13.
[Wang 2016] Wang, Q.; Zhao, M.; Parungao, G.G.; Viola, R.E. Purification and characterization of aspartate N-acetyltransferase: a critical enzyme in brain metabolism (2016), Protein Expr. Purif., 119, 11-18.
[Huber 2019] Huber, K.; Hofer, D.C.; Trefely, S.; Pelzmann, H.J.; Madreiter-Sokolowski, C.; Duta-Mare, M.; Schlager, S.; Trausinger, G.; Stryeck, S.; Graier, W.F.; Kolb, D.; Magnes, C.; Snyder, N.W.; Prokesch, A.; Kratky, D.; Madl, T.; Wellen, K.E.; Bogner-Strauss, J.G. N-acetylaspartate pathway is nutrient responsive and coordinates lipid and energy metabolism in brown adipocytes (2019), Biochim. Biophys. Acta, 1866, 337-348 .
[Thangavelu 2017] Thangavelu, B.; Mutthamsetty, V.; Wang, Q.; Viola, R.E. Design and optimization of aspartate N-acetyltransferase inhibitors for the potential treatment of Canavan disease (2017), Bioorg. Med. Chem., 25, 870-885 .
[Mutthamsetty 2020] Mutthamsetty, V.; Dahal, G.P.; Wang, Q.; Viola, R.E. Development of bisubstrate analog inhibitors of aspartate N-acetyltransferase, a critical brain enzyme (2020), Chem. Biol. Drug Des., 95, 48-57 .
[Zand 2016] Zand, B.; Previs, R.A.; Zacharias, N.M.; Rupaimoole, R.; Mitamura, T.; Nagaraja, A.S.; Guindani, M.; Dalton, H.J.; Yang, L.; Baddour, J.; Achreja, A.; Hu, W.; Pecot, C.V.; Ivan, C.; Wu, S.Y.; McCullough, C.R.; Gharpure, K.M.; Shoshan, E.; Pradeep, S.; Mangala, L.S.; Rodriguez-Aguayo, C.; Wang, Y.; Nick, A.M. Role of increased N-acetylaspartate levels in cancer (2016), J. Natl. Cancer Inst., 108, djv426 .